Relations of Homo sapiens GNA14-AS1 in Comparative Toxicogenomics Database, through Pathway Commons

GNA14-AS1 is affected by aflatoxin B1 [PMID 30157460]; benzo[a]pyrene [PMID 30157460]; benzo[e]pyrene [PMID 30157460]; methapyrilene [PMID 30157460].